LRRC59 (leucine rich repeat containing 59)
Signalling relations curated in SPIKE. Organism: Homo sapiens.

Upstream: MYC activates (+) LRRC59 by transcription regulation. MYC putative target genes [Zeller 2006, PMID 17093053]
Interacts with: MCC (Y2H) [PMID 17145710]; TNIK (Y2H) [PMID 17145710]; IKBKE (Y2H) [PMID 17145710, 17353931]; FTSJ1 (Y2H) [PMID 17145710, 17353931]; TNFRSF1A (Y2H) [PMID 14743216, 17145710]; TRAF6 (Y2H) [PMID 17145710, 17353931]; ATG5 (Y2H) [PMID 17145710, 17353931]; MPG (Y2H) [PMID 17145710, 17353931]; EIF6 (Y2H) [PMID 17145710, 17353931]; MTNR1A (Y2H) [PMID 17145710]; BCAR3 (Y2H) [PMID 17145710, 17353931]; HLA-B (Y2H) [PMID 17145710, 17353931]; CCNA1 (Y2H) [PMID 17145710]; EPB41 (Y2H) [PMID 17145710, 17353931]; EGFR (Y2H) [PMID 17145710]; VHL (Y2H) [PMID 17145710]; PRKAB1 (Y2H) [PMID 17145710, 17353931]